# AT1G18020, putative 12-oxophytodienoate reductase-like protein 2B (Arabidopsis thaliana)

Lipid-related gene in the LIPID MAPS Proteome Database (LMP011168). Gene ID 838382. UniProt P0DI09.

Alternate names: putative 12-oxophytodienoate reductase-like protein 2B
EC Number: 1.3.1.-
Cofactor: Name=FMN; Xref=ChEBI:CHEBI:58210; Evidence={ECO:0000250};
Function: Putative oxophytodienoate reductase that may be involved in the biosynthesis or metabolism of oxylipin signaling molecules. {ECO:0000250}.
Similarity: Belongs to the NADH:flavin oxidoreductase/NADH oxidase family. {ECO:0000305}.
GO function: FMN binding (IEA); oxidoreductase activity (IEA)
Domains: Aldolase-type TIM barrel; NADH:flavin oxidoreductase/NADH oxidase, N-terminal